Carboxylesterase Notum Is a Druggable Target to Modulate Wnt Signaling
Carboxylesterase Notum Is a Druggable Target to Modulate Wnt Signaling. Elliott D. Bayle, et al. J Med Chem. 2021 Apr 22;64(8):4289-4311. PMC8172013, F3

Chemical structures of selected small molecules modulating the Wnt pathway.

Automatic matches of the figure's words to Mus musculus gene names (unchecked): ci, Br, oh, H7
